Reaction: L-Malate + 1-O-Sinapoyl-beta-D-glucose <-> D-Glucose + Sinapoyl-(S)-malate (SABIO-RK)